Candidate Homo sapiens genes, from OCR of the figure and alias matching: ALDOA, ENO2, PCK2, SUCLG1, LDHA, ECHS1, AKR1A1

Caption: Proteins differentially regulated in RCC involved in carbohydrate metabolism are shown overlaid on the glycolysis and gluconeogenesis pathway KEGG #00010 diagram. Anaerobic glycolysis is upregulated while other carbohydrates metabolism appears down regulated. The enzymes colored in red correspond to the proteins which we found upregulated in ccRCC, and in green those (or pathways associated) we found downregulated in ccRCC. We added the corresponding gene symbol next to the enzyme or enriched process.
Paper: Pathway analysis of kidney cancer using proteomics and metabolic profiling. Bertrand Perroud, et al. Mol Cancer. 2006;5:64-64. PMC1665458, Figure 7
Pathway figure: Proteins differentially regulated in RCC involved in carbohydrate metabolism are shown overlaid on the glycolysis and gluconeogenesis pathway KEGG #00010 diagram
